Canto-Encalada2022-FBA of simultaneous degradation of ammonia and pollutants (BioModels BIOMD0000001061): Glycolysis / Gluconeogenesis
Organism: Nitrosomonas europaea
9 reactions and 10 genes.
The model assigns no subsystems; reactions are grouped by the KEGG pathway of their KEGG reaction, so a group may be only a fragment of its pathway.

1. Enolase (ENO), EC 4.2.1.11
   D-Glycerate 2-phosphate ⇌ H2O + Phosphoenolpyruvate  (cytosol)
   Genes: ALW85_RS05435

2. Pyruvate kinase (PYK), EC 2.7.1.40
   ADP + H+ + Phosphoenolpyruvate → ATP + Pyruvate  (cytosol)
   Genes: ALW85_RS01715

3. Phosphoglycerate mutase (PGM), EC 5.4.2.1, 5.4.2.11, 5.4.2.12
   D-Glycerate 2-phosphate ⇌ 3-Phospho-D-glycerate  (cytosol)
   Genes: ALW85_RS00925 or ALW85_RS09275

4. Phosphoglycerate kinase (PGK), EC 2.7.2.3
   3-Phospho-D-glycerate + ATP ⇌ 3-Phospho-D-glyceroyl phosphate + ADP  (cytosol)
   Genes: ALW85_RS01720

5. Glyceraldehyde-3-phosphate dehydrogenase (GAPD), EC 1.2.1.12, 1.2.1.59
   Glyceraldehyde 3-phosphate + NAD+ + Phosphate ⇌ 3-Phospho-D-glyceroyl phosphate + H+ + NADH  (cytosol)
   Genes: ALW85_RS01725

6. Triose-phosphate isomerase (TPI), EC 5.3.1.1
   Dihydroxyacetone phosphate ⇌ Glyceraldehyde 3-phosphate  (cytosol)
   Genes: ALW85_RS09265

7. Alcohol dehydrogenase (ethanol) (ALCD2x), EC 1.1.1.1, 1.1.1.71
   NAD+ + Ethanol ⇌ Acetaldehyde + H+ + NADH  (cytosol)
   Genes: ALW85_RS04295

8. Aldehyde dehydrogenase (acetaldehyde, NADP) (ALDD2y), EC 1.2.1.-, 1.2.1.4, 1.2.1.5
   Acetaldehyde + H2O + NADP+ → Acetate + 2 H+ + NADPH  (cytosol)
   Genes: ALW85_RS10410

9. Acetyl-CoA synthetase (ACS), EC 6.2.1.1
   Acetate + ATP + CoA → Acetyl-CoA + AMP + Diphosphate  (cytosol)
   Genes: ALW85_RS12210